Organism: Mammalia
Source: CORUM 5.0

Subunits:
1. Ar
2. NCOA1
3. POU2F1

Complex: Ar-NCOA1-POU2F1 complex